Organism: Homo sapiens

Regulation collected from pathway and interaction resources:
- SBDS (Ribosome maturation protein SBDS) activates [this gene product] [BioGRID, HINT, SIGNOR; PMID 30545121, 26479198, 21536732]
- AR (Androgen receptor) regulates transcription of [this gene product] [HTRIdb; PMID 20610535]

Intercellular roles and location: intracellular

Target: EFL1
Identifier: Q7Z2Z2
Protein name: Elongation factor-like GTPase 1